3,5,7,9,11,13,15,17,19-nonaoxohenicosanoyl-[acp] (cpd35439) in ModelSEED biochemistry

formula C35H48N3O18PR2S, charge 0; SMILES *[NH2+][C@@H](COP(=O)([O-])OCC(C)(C)[C@@H](O)C(=O)NCCC(=O)NCCSC(=O)CC(=O)CC(=O)CC(=O)CC(=O)CC(=O)CC(=O)CC(=O)CC(=O)CC(=O)CC)C(*)=O

MetaCyc CPD-15754

Formed in:
- NADP + 9-hydroxy-3,5,7,11,13,15,17,19-octaoxohenicosanoyl-[acp] <=> NADPH + H+ + 3,5,7,9,11,13,15,17,19-nonaoxohenicosanoyl-[acp] (rxn41930)
- 9 H+ + 9 Malonyl-CoA + Propionyl-CoA + Polyketide-ACP-Proteins <=> 10 CoA + 9 CO2 + 3,5,7,9,11,13,15,17,19-nonaoxohenicosanoyl-[acp] (rxn45346)